Gene set: KAUFMANN_DEX/DEX+CHX-TREATMENT_NOT-CHX_DN
Species: Arabidopsis thaliana
Database: PlantGSEA
Description: Down-genes were selected if they were detected as differentially expressed upon both the Dex and Dex+Chx treatments but not upon the Chx treatment (Table S5 PubmedID:20360106)
Collection: Literature

Genes (306):
ABCG43, ACL, AG, AGL15, AOC2, AT1G02620, AT1G02630, AT1G05330, AT1G05550, AT1G05700, AT1G06360, AT1G06830, AT1G09250, AT1G13670, AT1G13680, AT1G14600, AT1G17540, AT1G17990, AT1G18000, AT1G18010, AT1G18020, AT1G21140, AT1G23050, AT1G23390, AT1G23950,
AT1G24530, AT1G24575, AT1G25230, AT1G26420, AT1G27020, AT1G27660, AT1G27670, AT1G28080, AT1G28310, AT1G29270, AT1G30700, AT1G31490, AT1G31710, AT1G49200, AT1G51890, AT1G53080, AT1G53541, AT1G60380, AT1G61165, AT1G64370, AT1G67865, AT1G68568, AT1G68570, AT1G68620, AT1G69520,
AT1G69523, AT1G69572, AT1G70000, AT1G72230, AT1G73040, AT1G73550, AT1G77100, AT2G01913, AT2G03030, AT2G03500, AT2G04795, AT2G09795, AT2G13960, AT2G15300, AT2G18196, AT2G23680, AT2G25200, AT2G27430, AT2G28120, AT2G28810, AT2G32880, AT2G34510, AT2G39320, AT2G40460, AT2G41170,
AT2G41820, AT2G41870, AT2G43140, AT2G43620, AT2G45180, AT2G47560, AT2G47880, AT2G48090, AT3G10470, AT3G11280, AT3G11680, AT3G16530, AT3G21690, AT3G21810, AT3G23320, AT3G25570, AT3G27490, AT3G28770, AT3G45260, AT3G46086, AT3G50560, AT3G52130, AT3G52490, AT3G53810, AT3G60290,
AT3G61198, AT3G61210, AT3G62960, AT4G00920, AT4G03140, AT4G04630, AT4G09530, AT4G11040, AT4G15460, AT4G15680, AT4G15700, AT4G16447, AT4G16750, AT4G16960, AT4G17245, AT4G17660, AT4G18205, AT4G18250, AT4G18340, AT4G21870, AT4G21920, AT4G27290, AT4G27300, AT4G28000, AT4G28800,
AT4G29700, AT4G33800, AT4G36970, AT4G37520, AT4G39750, AT5G04010, AT5G04390, AT5G05430, AT5G07475, AT5G11360, AT5G17980, AT5G18600, AT5G23350, AT5G23360, AT5G35732, AT5G40040, AT5G44578, AT5G45880, AT5G48175, AT5G48430, AT5G49690, AT5G49700, AT5G53880, AT5G56840, AT5G57640,
AT5G61590, AT5G61610, AT5G62350, ATOBGM, BCAT-2, BGAL2, BGLU46, BLH1, BLH4, BRU6, BT2, BUD2, bZIP3, BZS1, CBF2, CIB1, CIPK15, CKX6, CML30, CNGC14, CSLA11, CYCP4;3, CYP705A2, CYP705A20, CYP705A32,
CYP706A4, CYP707A3, CYP709B2, CYP71B22, CYP71B29, CYP71B38, CYP71B5, CYP71B7, CYP76C6, CYP79B3, CYP81F2, DIN10, DIN11, ERF15, ERF53, EXO70H4, EXPA10, FAF2, FAF3, FAF4, FIP1, FLP1, FMO, GBF6, GDH2,
GDU3, GLIP1, GLTP2, GolS2, GPT2, GTR2, HAT22, HDG3, HT1, IAA15, IAMT1, IDD16, IDL3, IPT3, KNATM, KT1, LARP6c, LBO1, LCR39, LEA, LHT7, LSH1, LSH2, LURP1, M10,
MES1, ML2, MLO12, MYB108, MYB117, MYR1, NAC080, NAC096, NAC097, NIT4, NRT1.7, ORA59, ORP4C, PATL2, PDF1.4, PDLP6, PIL2, PIN3, PLA-I{gamma}1, PRE1, PRK5, PUB22, PUP10, PUP18, PUP7,
PXMT1, PYL4, PYL5, PYL6, RAP2.7, RAV2, RLM3, RLP33, ROT4, ROXY2, RSH2, RTFL13, RTFL20, RTFL8, RUL1, SAUR29, SCL3, SESA1, SFH12, SHR, SOFL1, SOFL2, SPL8, SUC1, SWEET17,
SYTB, TBL21, TBL38, TEM1, TFL1, TGA9, TOE3, TOPP6, TPPJ, TPX2, U3D, UBC29, UGT72B3, UGT73B3, UGT74F2, UGT76E1, UGT76E2, UGT85A1, UMAMIT10, VCR, VTE5, WNK4, WOX4, WRKY28, WRKY8,
XIP1, XTH28, ZF14, ZFP4, ZIP1, ZIP5
